Reactions and enzymes of one metabolic pathway
1. 2 S-adenosyl-L-methionine + adenine2503 in 23S rRNA + 2 reduced [2Fe-2S] ferredoxin = S-adenosyl-L-homocysteine + L-methionine + 5'-deoxyadenosine + 8-methyladenine2503 in 23S rRNA + 2 oxidized [2Fe-2S] ferredoxin
   enzyme: 23S rRNA (adenine2503-C8)-methyltransferase (EC 2.1.1.224)
   note: natural substrates, generic, nucleotide, protein
   ids: MetaCyc RXN-12465; BRENDA BR49755
Gene names in square brackets are Swiss-Prot proteins with that EC number.

Pathway: linezolid resistance (MetaCyc pathway; reactions matched in BKMS-react)